MNXR143104: Ferrioxamine Fe III reduction and offloading

Reaction: FADH2 + 2 Ferrioxamine-B-fe = FAD + 2 Fe(2+) + 2 Ferrioxamine-B
Not balanced or not checked.
Compounds:
- FADH2 (MNXM1105762; chebi:58307), C27H33N9O15P2, charge -2, SMILES CC1=CC2=C(C=C1C)N(C[C@H](O)[C@H](O)[C@H](O)COP(=O)([O-])OP(=O)([O-])OC[C@H]1O[C@@H](N3C=NC4=C3N=CN=C4N)[C@H](O)[C@@H]1O)C1=C(N2)C(=O)NC(=O)N1
- Ferrioxamine-B-fe (MNXM146391; biggM:feroxBfe)
- FAD (MNXM1364149; chebi:57692), C27H33N9O15P2, charge 0, SMILES CC1=CC2=C(C=C1C)N(C[C@H](O)[C@H](O)[C@H](O)COP(=O)(O)OP(=O)(O)OC[C@H]1O[C@@H](N3C=NC4=C3N=CN=C4N)[C@H](O)[C@@H]1O)C1=NC(=O)NC(=O)C1=N2
- Fe(2+) (MNXM1370983; chebi:29033), Fe, charge 2, SMILES [Fe+2]
- Ferrioxamine-B (MNXM146390; biggM:feroxB)

The same reaction in each source database:
- BiGG FEROXBFER1 (Ferrioxamine Fe III reduction and offloading): Flavin adenine dinucleotide oxidized + 2 Fe2+ mitochondria + 2 H+ + 2 Ferrioxamine-B = Flavin adenine dinucleotide reduced + 2 Ferrioxamine-B-fe
